Reaction: 2 an oxidized b-type cytochrome + a plasmenylethanolamine + 2 H2O = 2 a reduced b-type cytochrome + a plasmanylethanolamine + O2
Not balanced or not checked.
Compounds:
- an oxidized b-type cytochrome (MNXM726594; metacycM:Cytochromes-B-Oxidized), C34H30FeN4O4*, charge -1, SMILES [*][Fe-]123N4C5=CC6=[N+]1C(=CC1=C(C=C)C(C)=C(C=C7C(C)=C(CCC(=O)[O-])C(=[N+]72)C=C4C(CCC(=O)[O-])=C5C)N13)C(C)=C6C=C
- a plasmenylethanolamine (MNXM728259; metacycM:Alkyl-enyl-acyl-gly-P-EtOH-amines), C8H14NO7P*2, charge 0, SMILES [*]/C=C/OC[C@H](COP(=O)([O-])OCC[NH3+])OC([*])=O
- H2O (WATER; mnx:WATER), H2O, charge 0, SMILES [H]O[H]
- a reduced b-type cytochrome (MNXM726611; metacycM:Cytochromes-B-Reduced), C34H30FeN4O4*, charge -2, SMILES [*][Fe-2]123N4C5=CC6=[N+]1C(=CC1=C(C=C)C(C)=C(C=C7C(C)=C(CCC(=O)[O-])C(=[N+]72)C=C4C(CCC(=O)[O-])=C5C)N13)C(C)=C6C=C
- a plasmanylethanolamine (MNXM730994; metacycM:1-Alkyl-2-acyl-glycerol-P-Etn), C7H14NO7P*2, charge 0, SMILES [*]COC[C@H](COP(=O)([O-])OCC[NH3+])OC([*])=O
- O2 (MNXM735438; chebi:15379), O2, charge 0, SMILES O=O

The same reaction in each source database:
- MetaCyc: a plasmanylethanolamine + 2 a ferrocytochrome b5 + dioxygen + 2 H+ => a plasmenylethanolamine + 2 a ferricytochrome b5 + 2 H2O

Names: plasmanylethanolamine desaturase
EC numbers: 1.14.19.77 (plasmanylethanolamine desaturase)
Source identifiers: MetaCyc RXN-17732
MetaNetX MNXR121125
